Pathway figure: Signaling pathway of NOD1
Paper: NOD1: a metabolic modulator. Ruobing Tang, et al. Front Endocrinol (Lausanne). 2024;15(NA). PMC11790428, F1
Candidate Homo sapiens genes, from OCR of the figure and alias matching: NOD1, RHO, ATG16L1, TRAF3, IL1B, IRF7

Caption: The signaling pathway of NOD1. NOD1 specifically recognizes the peptidoglycan fragment iE-DAP in pathogens. In addition to peptidoglycan, NOD1 has also been reported to be activated by parasite, certain viruses, and danger signals. Activated NOD1 undergoes self-oligomerization and recruits downstream effector proteins. NOD1 recruits RIP2, which undergoes multiple ubiquitination and phosphorylation to mediate downstream activation of the NF-KB and MAPK pathways. In epithelial cells, this pathway mediates type 1 IFN signaling. Additionally, ATG16L1 and Caspase-1 have been reported to be activated through NOD1 recruitment, promoting apoptosis and inflammation respectively. ↑= increased
